CN-independent and CN-dependent routes of BR biosynthesis
CYP90A1/CPD, a Brassinosteroid Biosynthetic Cytochrome P450 of Arabidopsis, Catalyzes C-3 Oxidation. Toshiyuki Ohnishi, et al. J Biol Chem. 2012 Sep 7;287(37):31551-31560. PMC3438987, F5

CN-independent and CN-dependent routes of BR biosynthesis. The CN-independent pathway, via CR → 22-OHCR → 22-OH-4-en-3-one → 22-OH-3-one → 3-epi-6-deoxoCT → 6-deoxoTY → 6-deoxoCS → CS → BL, is two reactions shorter than the CN-dependent route, due to shortcutting the 3-one → CN and 6-deoxoTE → 6-deoxo3DT reactions.
